NagC - Enterobacteriales
Enterobacteriales, RegPrecise 3

Biological process: N-acetylglucosamine utilization
Effector: N-acetylglucosamine-6-phosphate
Regulator family: ROK
Regulator type: Transcription factor
Regulation mode: repressor (activator)
Genomes: Salmonella typhimurium LT2 (17 genes); Yersinia pestis KIM (15 genes); Erwinia carotovora subsp. atroseptica SCRI1043 (7 genes); Photorhabdus luminescens subsp. laumondii TTO1 (6 genes); Klebsiella pneumoniae subsp. pneumoniae MGH 78578 (10 genes); Citrobacter koseri ATCC BAA-895 (16 genes); Serratia proteamaculans 568 (10 genes); Enterobacter sp. 638 (16 genes); Edwardsiella tarda EIB202 (7 genes); Escherichia coli str. K-12 substr. MG1655 (20 genes); Proteus mirabilis HI4320 (12 genes); Erwinia amylovora ATCC 49946 (5 genes)
Most common sites: CTTATTTTATCATTCAAAAAATC, ATTAATTCGTATCGCAAATTAAA, TTTAATTTGCGATACGAATTAAT, GATTTTTTGAATCATAAAATAAG, CTTATTTTATGATTCAAAAAATC, ATTTTTTCACTGTCTAAAATAAT

Regulated gene orthologs, most conserved first:
- nagE (PTS system, N-acetylglucosamine-specific IIABC component): 12 of 12 genomes (STM0685, y1203, ECA1327, plu1318, KPN_00700, CKO_02485, Spro_1228, Ent638_1194, ETAE_2616, b0679, PMI0455, EAM_1148)
- nagB (Glucosamine-6-phosphate deaminase (EC 3.5.99.6)): 12 of 12 genomes (STM0684, y1202, ECA1326, plu1317, KPN_00699, CKO_02486, Spro_1227, Ent638_1193, ETAE_2617, b0678, PMI0454, EAM_1147)
- nagA (N-acetylglucosamine-6-phosphate deacetylase (EC 3.5.1.25)): 12 of 12 genomes (STM0683, y1201, ECA1325, plu1316, KPN_00698, CKO_02487, Spro_1226, Ent638_1192, ETAE_2618, b0677, PMI0453, EAM_1146)
- nagC (N-acetylglucosamine-6P-responsive transcriptional repressor NagC, ROK family): 12 of 12 genomes (STM0682, y1200, ECA1324, plu1315, KPN_00697, CKO_02488, Spro_1225, Ent638_1191, ETAE_2619, b0676, PMI0452, EAM_1145)
- manX (PTS system, mannose-specific IIAB component): 9 of 12 genomes (STM1830, y2551, ECA2385, KPN_02333, CKO_01161, Spro_2813, Ent638_2386, ETAE_1559, b1817)
- manY (PTS system, mannose-specific IIc component): 9 of 12 genomes (STM1831, y2552, ECA2386, KPN_02334, CKO_01160, Spro_2814, Ent638_2387, ETAE_1558, b1818)
- manZ (PTS system, mannose-specific IID component): 9 of 12 genomes (STM1832, y2553, ECA2387, KPN_02335, CKO_01159, Spro_2815, Ent638_2388, ETAE_1557, b1819)
- glmU (N-acetylglucosamine-1-phosphate uridyltransferase (EC 2.7.7.23) / Glucosamine-1-phosphate N-acetyltransferase (EC 2.3.1.157)): 9 of 12 genomes (STM3862, y4133, plu0038, KPN_04135, CKO_00067, Spro_0010, Ent638_4135, b3730, PMI3066)
- glmS (Glucosamine--fructose-6-phosphate aminotransferase [isomerizing] (EC 2.6.1.16)): 9 of 12 genomes (STM3861, y4132, plu0037, KPN_04134, CKO_00066, Spro_0011, Ent638_4136, b3729, PMI3067)
- nagD (Phosphatase NagD predicted to act in N-acetylglucosamine utilization subsystem): 8 of 12 genomes (STM0681, y1199, KPN_00696, CKO_02489, Spro_1224, Ent638_1190, b0675, EAM_1144)
- chbB (PTS system, chitobiose-specific IIB component (EC 2.7.1.69)): 6 of 12 genomes (STM1312, y1251, CKO_01763, Ent638_1706, b1738, PMI2956)
- chbC (PTS system, chitobiose-specific IIC component (EC 2.7.1.69)): 6 of 12 genomes (STM1313, y1252, CKO_01762, Ent638_1707, b1737, PMI2955)
- chbA (N,N'-diacetylchitobiose-specific PTS system, EIIA component): 6 of 12 genomes (STM1314, y1253, CKO_01761, Ent638_1708, b1736, PMI2954)
- chbR (Chitobiose-specific regulator ChbR, AraC family): 6 of 12 genomes (STM1315, y1254, CKO_01760, Ent638_1709, b1735, PMI2953)
- chbG (Cellobiose phosphotransferase system YdjC-like protein): 6 of 12 genomes (STM1317, y1255, CKO_01758, Ent638_1711, b1733, PMI2951)
- chbF (Chitobiose-specific 6-phospho-beta-glucosidase ChbF (EC 3.2.1.86)): 5 of 12 genomes (STM1316, CKO_01759, Ent638_1710, b1734, PMI2952)
- galP (D-galactose transporter): 2 of 12 genomes (STM3091, b2943)
- fimB (type 1 fimbriae regulatory protein FimB): 1 of 12 genomes (b4312)
- nanC (N-acetylneuraminic acid outer membrane channel protein NanC): 1 of 12 genomes (b4311)
- nanM (N-acetylneuraminic acid-induced hypothetical transmembrane protein): 1 of 12 genomes (b4310)
